Events in order:
1. Molecular initiating event: Agonism, Androgen receptor [molecular level]
2. Key event: Increased, Differentiation to Testis [tissue level]
3. Key event: Increased, Male Biased Sex Ratio [population level]
4. Adverse outcome: Decrease, Population growth rate [population level]

Causal links:
- Agonism, Androgen receptor leads to Increased, Differentiation to Testis (adjacent)
- Increased, Differentiation to Testis leads to Increased, Male Biased Sex Ratio (adjacent)
- Increased, Male Biased Sex Ratio leads to Decrease, Population growth rate (adjacent)
- Agonism, Androgen receptor leads to Increased, Male Biased Sex Ratio (non-adjacent)

Prototypical stressors: 17beta-Trenbolone (CAS 10161-33-8); Chemical:33664 17-Methyltestosterone; 5alpha-Dihydrotestosterone (CAS 521-18-6); Methyldihydrotestosterone; 11-Keto-testosterone (CAS 564-35-2)

Taxa (evidence): medaka (low), fathead minnow (low), channel catfish (low), Oreochromis niloticus (low), Chinook salmon (low), zebrafish (high)
Life stages: Development (high)
Sex: Unspecific (high)

Name: Androgen receptor agonism leading to male-biased sex ratio
Adverse outcome pathway 376, AOP-Wiki. Short name: AR agonism leading to male-biased sex ratio
OECD status: WPHA/WNT Endorsed

Abstract:
This adverse outcome pathway links androgen receptor agonism in teleost fish during gonadogenesis to male-biased sexual differentiation and consequently, reduced population growth rate. Sex determination in teleost fishes is highly plastic; it can be genetically or environmentally influenced. Species with environmentally-based sex determination in particular can be very sensitive to exogenous chemicals during the period of differentiation. Exogenous hormones are of ecological concern because they have the potential to alter gonad development and sex differentiation. Activation of the androgen receptor (AR) by endogenous androgens plays a crucial role in normal sex differentiation, sexual maturation, and spermatogenesis in vertebrates and inappropriate signaling by exogenous AR agonists can disrupt theses processes. For example, studies have shown that during early development in some teleost species, exposure to androgenic steroids can induce complete gonadal sex inversion, resuting in male-biased sex ratios. This can lead to impacts on population growth rates due to the decreased number of reproductively viable females in the population.

Background:
This AOP shares multiple KEs and KERs with AOP 346 which links aromatase inhibition to male-biased sex ratios in vertebrates with environmental sex determination.

Development strategy:
This AOP was initiated by Dr. Daniel Villeneuve, a leader in the field of AOP development. Dr. Gerald Ankley also contributed to AOP development, particularly at later stages of the effort. Dr. Ankley is experienced with AOP development, and is a widely-recognized international expert concerning the effects of EDCs on fish. The AOP is based on evaluation of published peer-reviewed literature derived from focused searches guided by the expertise of the authors. Mr. Kelvin Santana-Rodriguez contributed to literature searches for the AOP, and Ms. Kathleen Jensen, who also has worked for many years on EDCs/fish endocrinology, provided a secondary QA review of key papers supporting the AOP.

Evidence for chemical initiation (Agonism, Androgen receptor):
Characterization of chemical properties: Androgen receptor binding chemicals can be grouped into two broad structural domains, steroidal and non-steroidal (Yin et al. 2003). Steroidal androgens consist primarily of testosterone and its derivatives (Yin et al. 2003). Many of the non-steroidal AR binding chemicals studied are derivatives of well known non-steroidal AR antagonists like bicalutamide, hydroxyflutamide, and nilutamide (Yin et al. 2003). Nonetheless, a number of QSARs and SARs that consider AR binding of both these pharmaceutical agents as well as environmental chemicals have been developed (Waller et al. 1996; Serafimova et al. 2002; Todorov et al. 2011; Hong et al. 2003; Bohl et al. 2004). However, it has been shown that very minor structural differences can dramatically impact function as either an agonist or antagonist (Yin et al. 2003; Bohl et al. 2004; Norris et al. 2009), making it difficult at present to predict agonist versus antagonist activity based on chemical structure alone.
In vivo considerations: A variety of steroidal androgens can be converted to estrogens in vitro through the action of cytochrome P450 19 (aromatase). Structures subject to aromatization may behave in vivo as estrogens despite exhibiting potent androgen receptor agonism in vitro.

Regulatory relevance (Decrease, Population growth rate):
Maintenance of sustainable fish and wildlife populations (i.e., adequate to ensure long-term delivery of valued ecosystem services) is a widely accepted regulatory goal upon which risk assessments and risk management decisions are based.

Overall assessment:
See details below.

Domain of applicability:
Life Stage
The life stage applicable to this AOP is developing embryos and juveniles prior to- or during the gonadal developmental stage. This AOP is not applicable to sexually differentiated adults.
Sex
The molecular initiating event for this AOP occurs prior to gonad differentiation. Therefore, this AOP is only applicable to sexually undifferentiated individuals.
Taxonomic
Most evidence for this AOP is derived from fish in the class Osteichthyes. Both phylogenetic analysis and evaluation of protein sequence conservation via SeqAPASS (https://seqapass.epa.gov/seqapass/) has shown that the structure of the AR is well conserved among most jawed vertebrates (Gnathostomata). This AOP is not expected to apply to mammals, birds, or other jawed vertebrates with genetic sex determination. However, it may be applicable to fishes, amphibians, and reptiles with environmentally-dependent sex determination, although outcomes may differ across physiologically different taxa. The present AOP is not considered relevant to Agnathans since the AR appears not to be present in jawless fishes (Thornton 2001; Hossain et al 2008).

Essentiality of the key events:
Support for the essentiality of several of the key events in the AOP is provided by both in vivo and in vitro studies with chemicals acting as AR agonists and antagonists. Important in vivo studies typically have been conducted during the critical period of sexual differentiation.
Golan & Levavi-Sivian (2014) exposed genetic females of Nile tilapia (Oreochromis niloticus) to 17α-methyltestosterone (MT) and dihydrotestosterone (DHT), and showed that the two AR agonists induced a male biased sex ratio in a dose-dependent manner. However, in combined exposures with the AR antagonist flutamide (a pharmaceutical), the sex inversion potency of MT and DHT was reduced in a dose-dependent manner. This provides direct evidence that activation of the AR is required for the subsequent key events to occur.
Crowder et al. (2018) generated zebrafish (Danio rerio) with a mutation in the AR gene (aruab105/105). Most mutants developed ovaries and displayed female secondary sexual characteristics. The small percentage of mutants that developed as males displayed female secondary sexual characteristics with structurally disorganized testes, and were unable to produce normal levels of sperm. This demonstrates that the AR is required for proper testis development and fertility and supports the essentiality of AR activation in testis differentiation.
In a similar study with zebrafish, Yu et al. (2018) generated an AR gene mutant line using CRISPR/Cas9 technology. The number of female offspring was increased and the resulting AR-null males had female secondary sex characteristics and were infertile due to defective spermatogenesis. This study again supports the essentiality of AR agonism for the development of testis and how inappropriate (increased) signaling in the pathway could result in a male biased sex ratio.
Key Event | Evidence | Essentiality/Assessment
Agonism, Androgen | moderate | There is good evidence from a sex inversion treatment via the direct blocking of AR using androgen antagonist that support the specificity of androgen receptor agonism for the subsequent key events to occur.
Differentiation to Testis | moderate | Biological plausibility provides strong support for the essentiality of this event for the subsequent key events to occur. By definition, males have testis.
Male Biased Sex Ratio | moderate | Breeding females (and both sexes) are necessary for population sustainability. A male biased sex population suggests a reduced offspring production, due to reduced numbers of females in the population, and consequentially reduced population growth rates.
Population Sustainability | weak | Full life-cycle and even multi-generation tests would be the ideal method for the detection of population-relevant endpoints. Modeling, however, supports this outcome from a conceptual perspective.

Weight of evidence:
Biological Plausibility
The biological plausibility linking AR activation to increased differentiation to testis is very strong. Actions of androgens are mediated by the AR which is part of the nuclear receptor superfamily. ARs are ligand-dependent transcription factors (Hossain et al., 2008). Steroidal androgens act by entering the cell and forming a complex with the AR, resulting in conformational change (Bohen et al., 1995; Pratt and Toft, 1997). The ligand-AR complex is translocated to the nucleus where it binds to specific short DNA sequences (Androgen Responsive Elements), thereby activating transcripton of androgen regulated genes (Harbott et al., 2009). During sexual development, endogenous androgen can therefore induce the upregulation of many genes involved in the male developmental pathway.
The direct link between increased differentiation to testis leading to a male biased sex ratio is highly plausible. If the conditions that favored a male producing phenotype (in this case, exposure to AR agonsts) overlap with the critical period of sex differentiation in a given population, it is reasonable that more phenotypic males will be produced (Orn et al., 2003; Seki et al., 2004; Bogers et al., 2006; Morthorst et al., 2010; Baumann et al., 2014; Golan & Levavi-Sivian 2014). Therefore, androgen exposure for repeated or prolonged periods of time conceptually will result in a male-biased population. Empirical evidence supporting the direct link between male-biased sex ratio and reduced population growth rate in fish species is lacking. However, altered sex ratios have the potential to affect fish populations (Marty et al. 2017). For example, a male-biased sex ratio suggests that the number of breeding females would be reduced. If the male-biased sex ratio persists and/or increases over time, the offspring produced per reproductive cycle would decrease, eventually leading to a diminished population size, assuming other demongraphic parameters remained largely constant (Brown et al. 2015; Grayson et al. 2014; Miller et al. 2022).
Concordance of Dose Response Relationships
The concentration-dependence of the key event responses with regard to the concentration of exogenous AR agonists has been established in vivo for some key events in the AOP. In general, effects on downstream key events occurred at concentrations equal to or greater than those at which upstream events occurred. However, binding to the androgen receptor (the MIE) was not directly measured in any of the in vivo studies. Nonetheless, AR binding of several of the agonists tested in vivo has been documented with in vitro studies with fish ARs (e.g., Wilson et al. 2004). In fish, phenotypic masculinization of female secondary sex characteristics has been used as an indirect measurement of in vivo AR agonism. However, in the of case this AOP specifically, AR agonism is occurring prior to sexual differentiation and the resultant “phenotypic measurement” for the in vivo study (gonad differentiation) is a discrete downstream key event. Consequently, in vitro evidence can reliably be used to identify specific chemicals as AR agonists (i.e., able to activate the MIE). That is, dependence of the severity of the downstream in vivo responses on concentration and potency of chemicals activating the AR in vitro can be used as indirect evidence of dose-response concordance between the MIE and downstream key events.
- Concentration dependent androgen receptor agonism (in vitro)
- COS Whole Cell Binding Assay with fathead minnow AR (fhAR) were used in competitive binding experiments testing several natural and synthetic steroids, some of which are environmental contaminants, such as R1881, 17beta-trenbolone , and 17alpha-trenbolone. All showed a concentration dependent displacement of [3H]R1881 binding proving to be high affinity ligands for the fmAR. (Wilson et al., 2004).
- The synthetic steroids, R1881 and methytestosterone, had the highest affinities of all the chemicals tested with IC50 values of about 1.6 nM, followed by the synthetic steroids 17α- and 17β-trenbolone with IC50 values of about 8 and 16 nM, respectively.
- Of the natural steroids, dihydrotestosterone was the strongest competitor with an IC50 of about 20 nM. The IC50 for the fish specific androgen, 11- ketotestosterone, was approximately 40 nM, followed by both testosterone and androstenedione at about 100 nM
- Important to note that all of the above steroids tested were used in the in vivo studies that were selected to support this AOP demonstrating that all bound to the fhAR with a higher affinity than 11- ketotestosterone.
- Concentration dependent increased differentiation to testes:
- Studies with zebrafish and Japanese medaka (Oryzias latipes) exposed to 17β-trenbolone during development resulted in masculinization in a concentration-dependent manner as evidenced from a significantly increased maturity of testes (Orn et al., 2006; Morthorst et al., 2010; Baumann et al., 2014) for some studies, this was determined ether by the abundance of spermatozoa and/or by the area of the testis.
- Concentration dependent increased male biased sex ratio:
- Exposure of developing zebrafish to different concentrations of 17β-trenbolone and dihydrotestosterone led to an increased number of males in a dose-dependent fashion (Orn et al., 2003; Holbech et al.,2006; Morthorst et al., 2010; Baumann et al., 2013; Baumann et al., 2014)
- Concentration dependent decline in population trajectory:
- Modeled population trajectories show a concentration-dependent reduction in projected population size (Brown et al 2015, Miller et al. 2022) based on the ratio of male to female. Population-level effects exposure of fish to AR agonists have not been measured directly.
Dose Concordance Table
Temporal concordance
Because this AOP involves actions during a specific development transition from an undifferentiated to differentiated gonad, the temporal concordance of the events is implicit. A male biased sex ratio cannot be observed until the population has undergone sexual differentiation. Likewise, reproduction and associated population growth rate cannot be assessed until the animals achieve sexual maturity.
Consistency
We are aware of no cases where substantial exposure of susceptible teleost fish species during sexual differentiation to known AR agonists did not impact male sex ratios (for reviews see Pandian and Sheela 1995 and Leet et al. 2011). There are cases however, in which exposure to aromatizable androgens such as methyltestosterone can lead both to masculinization and feminization of fish (e.g., Piferrer et al. 1993; Orn et al., 2003); this most likely is due to conversion of the androgen to its corresponding estrogen analogue (i.e., methylestradiol; e.g., Hornung et al. 2004 ). In other instances, non-aromatizable androgens (e.g., dihydrotestosterone) have been reported to feminize fish exposed during early development (e.g., Davis et al. 1992; Bogers et al. 2006). The mechanism underlying this is uncertain, but plausibly could involve binding to the estrogen receptor which is known to interact with a variety of steroids, including androgens at comparatively test concentrations.
The adverse outcome is not wholly specific to this AOP. Key events included overlap with AOPs linking other MIEs (e.g., aromatase inhibition, AOP 346) that can lead to male biased sex ratios.
Uncertainties, inconsistencies, and data gaps
Overall, there is strong empirical support for the proposed AOP. We did not find notable inconsistencies in the literature reviewed as part of this AOP development. However, there were several notable data gaps which could potentially be addressed through further research:
(1) The detailed gene expression and signaling mechanisms via with AR activation induces differentiation to testes is not well understood or defined. If key steps in this process could be defined, one or more additional key events could potentially be inserted between Event 25 (agonism, androgen receptor) and Event 1790 (differentiation to testes, increased).
(2) Population-level consequences of a male biased sex ratio are based on modeling. At present, we found no empirical studies that establish the effect of a male-biased sex ratio on population growth rates. Current models assume that other demographic variables such as predation rates, prey availability, habitat availability, etc. are unaffected by sex ratio. This may or may not be the case in real-world populations.

Known modulating factors:
Modulating Factor (MF) | Influence or Outcome | KER(s) involved
| |

Quantitative considerations:
At this time available data are insufficient to develop a quantitative AOP linking AR activation to male biased fish populations.

Potential applications:
Sex ratios can be a useful endpoint in risk and hazard assessment of chemicals. In July 2011, the Fish Sexual Development Test (FSDT) has officially been adopted as OECD test guideline no. 234 for the detection of EDCs within the OECD conceptual framework at level 4 (OECD, 2011b). The Fish Sexual Development Test (FSDT; OECD TG 234, OECD, 2011) covers endocrine disruption during the developmental period of sexual differentiation of particularly zebrafish and uses gonadal differentiation and sex ratio as endocrine disruption-associated endpoints for indicating EAS (estrogen, androgen and steroidogenesis) activity (Dang & Kienzler 2019). Therefore, this AOP can provide additional support to the use of alternative measurements in this type of tests by screening for androgen receptor agonists.

References:
Baumann, L., Holbech, H., Keiter, S., Kinnberg, K. L., Knörr, S., Nagel, T., & Braunbeck, T. (2013). The maturity index as a tool to facilitate the interpretation of changes in vitellogenin production and sex ratio in the Fish Sexual Development Test. Aquatic toxicology (Amsterdam, Netherlands), 128-129, 34–42.
Baumann, L., Knörr, S., Keiter, S., Nagel, T., Rehberger, K., Volz, S., Oberrauch, S., Schiller, V., Fenske, M., Holbech, H., Segner, H., & Braunbeck, T. (2014). Persistence of endocrine disruption in zebrafish (Danio rerio) after discontinued exposure to the androgen 17β-trenbolone. Environmental toxicology and chemistry, 33(11), 2488–2496. https://doi.org/10.1002/etc.2698
Bohen, S. P., Kralli, A., & Yamamoto, K. R. (1995). Hold 'em and fold 'em: chaperones and signal transduction. Science (New York, N.Y.), 268(5215), 1303–1304. https://doi.org/10.1126/science.7761850
Bogers, R., De Vries-Buitenweg, S., Van Gils, M., Baltussen, E., Hargreaves, A., van de Waart, B., De Roode, D., Legler, J., & Murk, A. (2006). Development of chronic tests for endocrine active chemicals. Part 2: an extended fish early-life stage test with an androgenic chemical in the fathead minnow (Pimephales promelas). Aquatic toxicology (Amsterdam, Netherlands), 80(2), 119–130. https://doi.org/10.1016/j.aquatox.2006.07.020
Brown, A. R., Owen, S. F., Peters, J., Zhang, Y., Soffker, M., Paull, G. C., Hosken, D. J., Wahab, M. A., & Tyler, C. R. (2015). Climate change and pollution speed declines in zebrafish populations. Proceedings of the National Academy of Sciences of the United States of America, 112(11), E1237–E1246. https://doi.org/10.1073/pnas.1416269112
Crowder, C. M., Lassiter, C. S., & Gorelick, D. A. (2018). Nuclear Androgen Receptor Regulates Testes Organization and Oocyte Maturation in Zebrafish. Endocrinology, 159(2), 980–993. https://doi.org/10.1210/en.2017-00617
Davis, K. B., Goudie, C. A., Simco, B. A., Tiersch, T. R., & Carmichael, G. J. (1992). Influence of dihydrotestosterone on sex determination in channel catfish and blue catfish: period of developmental sensitivity. General and comparative endocrinology, 86(1), 147–151. https://doi.org/10.1016/0016-6480(92)90136-8
Galvez, J., Mazik, P., Phelps, R., Mulvaney, D. (1995) Masculinization of Channel Catfish Ictalurus punctatus by Oral Administration of Trenbolone Acetate. World Aquaculture Society, 26(4), 378-383. https://doi.org/10.1111/j.1749-7345.1995.tb00832.x
Golan, M., & Levavi-Sivan, B. (2014). Artificial masculinization in tilapia involves androgen receptor activation. General and comparative endocrinology, 207, 50–55. https://doi.org/10.1016/j.ygcen.2014.04.026
Grayson, K. L., Mitchell, N. J., Monks, J. M., Keall, S. N., Wilson, J. N., & Nelson, N. J. (2014). Sex ratio bias and extinction risk in an isolated population of Tuatara (Sphenodon punctatus). PloS one, 9(4), e94214. https://doi.org/10.1371/journal.pone.0094214
Harbott, L. K., Burmeister, S. S., White, R. B., Vagell, M., & Fernald, R. D. (2007). Androgen receptors in a cichlid fish, Astatotilapia burtoni: structure, localization, and expression levels. The Journal of comparative neurology, 504(1), 57–73. https://doi.org/10.1002/cne.21435
Hornung, M. W., Jensen, K. M., Korte, J. J., Kahl, M. D., Durhan, E. J., Denny, J. S., Henry, T. R., & Ankley, G. T. (2004). Mechanistic basis for estrogenic effects in fathead minnow (Pimephales promelas) following exposure to the androgen 17alpha-methyltestosterone: conversion of 17alpha-methyltestosterone to 17alpha-methylestradiol. Aquatic toxicology (Amsterdam, Netherlands), 66(1), 15–23. https://doi.org/10.1016/j.aquatox.2003.06.004
Hossain, M. S., Larsson, A., Scherbak, N., Olsson, P. E., & Orban, L. (2008). Zebrafish androgen receptor: isolation, molecular, and biochemical characterization. Biology of reproduction, 78(2), 361–369. https://doi.org/10.1095/biolreprod.107.062018
Larsen, M. G., & Baatrup, E. (2010). Functional behavior and reproduction in androgenic sex reversed zebrafish (Danio rerio). Environmental toxicology and chemistry, 29(8), 1828–1833. https://doi.org/10.1002/etc.214
Leet, J. K., Gall, H. E., & Sepúlveda, M. S. (2011). A review of studies on androgen and estrogen exposure in fish early life stages: effects on gene and hormonal control of sexual differentiation. Journal of applied toxicology : JAT, 31(5), 379–398. https://doi.org/10.1002/jat.1682
Marty, M. S., Blankinship, A., Chambers, J., Constantine, L., Kloas, W., Kumar, A., Lagadic, L., Meador, J., Pickford, D., Schwarz, T., & Verslycke, T. (2017). Population-relevant endpoints in the evaluation of endocrine-active substances (EAS) for ecotoxicological hazard and risk assessment. Integrated environmental assessment and management, 13(2), 317–330. https://doi.org/10.1002/ieam.1887
Miller, D.H., D.L. Villeneuve, K.J. Santana-Rodriguez and G.T. Ankley. 2022. A multi-dimensional matrix model for predicting the effects of male-biased sex ratios on fish populations. Environmental Toxicology and Chemistry. 41, 1066-1077.
Morthorst, J. E., Holbech, H., & Bjerregaard, P. (2010). Trenbolone causes irreversible masculinization of zebrafish at environmentally relevant concentrations. Aquatic toxicology (Amsterdam, Netherlands), 98(4), 336–343. https://doi.org/10.1016/j.aquatox.2010.03.008
Örn, S., Holbech, H., & Norrgren, L. (2016). Sexual disruption in zebrafish (Danio rerio) exposed to mixtures of 17α-ethinylestradiol and 17β-trenbolone. Environmental toxicology and pharmacology, 41, 225–231. https://doi.org/10.1016/j.etap.2015.12.010
Orn, S., Holbech, H., Madsen, T. H., Norrgren, L., & Petersen, G. I. (2003). Gonad development and vitellogenin production in zebrafish (Danio rerio) exposed to ethinylestradiol and methyltestosterone. Aquatic toxicology (Amsterdam, Netherlands), 65(4), 397–411. https://doi.org/10.1016/s0166-445x(03)00177-2
Orn, S., Yamani, S., & Norrgren, L. (2006). Comparison of vitellogenin induction, sex ratio, and gonad morphology between zebrafish and Japanese medaka after exposure to 17alpha-ethinylestradiol and 17beta-trenbolone. Archives of environmental contamination and toxicology, 51(2), 237–243. https://doi.org/10.1007/s00244-005-0103-y
Pandian, T. & Sheela, s. (1995) Hormonal induction of sex reversal in fish. Aquaculture, 138 (1–4), 1-22. https://doi.org/10.1016/0044-8486(95)01075-0.
Piferrer, F., Baker, I. J., & Donaldson, E. M. (1993). Effects of natural, synthetic, aromatizable, and nonaromatizable androgens in inducing male sex differentiation in genotypic female chinook salmon (Oncorhynchus tshawytscha). General and comparative endocrinology, 91(1), 59–65. https://doi.org/10.1006/gcen.1993.1104
Pratt, W. B., & Toft, D. O. (1997). Steroid receptor interactions with heat shock protein and immunophilin chaperones. Endocrine reviews, 18(3), 306–360. https://doi.org/10.1210/edrv.18.3.0303
Seki, M., Yokota, H., Matsubara, H., Maeda, M., Tadokoro, H., & Kobayashi, K. (2004). Fish full life-cycle testing for androgen methyltestosterone on medaka (Oryzias latipes). Environmental toxicology and chemistry, 23(3), 774–781. https://doi.org/10.1897/03-26
Shi, W. J., Jiang, Y. X., Huang, G. Y., Zhao, J. L., Zhang, J. N., Liu, Y. S., Xie, L. T., & Ying, G. G. (2018). Dydrogesterone Causes Male Bias and Accelerates Sperm Maturation in Zebrafish ( Danio rerio). Environmental science & technology, 52(15), 8903–8911. https://doi.org/10.1021/acs.est.8b02556
Thornton J. W. (2001). Evolution of vertebrate steroid receptors from an ancestral estrogen receptor by ligand exploitation and serial genome expansions. Proceedings of the National Academy of Sciences of the United States of America, 98(10), 5671–5676. https://doi.org/10.1073/pnas.091553298
Wilson, V. S., Cardon, M. C., Thornton, J., Korte, J. J., Ankley, G. T., Welch, J., Gray, L. E., Jr, & Hartig, P. C. (2004). Cloning and in vitro expression and characterization of the androgen receptor and isolation of estrogen receptor alpha from the fathead Minnow (Pimephales promelas). Environmental science & technology, 38(23), 6314–6321. https://doi.org/10.1021/es049771j
Yu, G., Zhang, D., Liu, W., Wang, J., Liu, X., Zhou, C., Gui, J., & Xiao, W. (2018). Zebrafish androgen receptor is required for spermatogenesis and maintenance of ovarian function. Oncotarget, 9(36), 24320–24334. https://doi.org/10.18632/oncotarget.24407